# References for The Peptide Pore-forming Anion Channel (PPAC) Family (TC 1.D.131)

Ren, C., F. Zeng, J. Shen, F. Chen, A. Roy, S. Zhou, H. Ren, and H. Zeng. (2018). Pore-Forming Monopeptides as Exceptionally Active Anion Channels. J. Am. Chem. Soc. 140: 8817-8826.